valerylsalicylate
Homo sapiens, Comparative Toxicogenomics Database, MeSH C401835

Interactions in context:
- valerylsalicylate inhibits the reaction [Arachidonic Acid results in increased activity of PTGS1 protein] (PMID 19751497)
